Pathway figure: Sources and implications of NADH/NAD+ redox imbalance in diabetes and its complications
Paper: Sources and implications of NADH/NAD+ redox imbalance in diabetes and its complications. Jinzi Wu, et al. Diabetes Metab Syndr Obes. 2016;9:145-153. PMC4869616, F1

Caption: Metabolic pathways and enzymes involved in NADH production using NAD+ as their cofactor.Notes: The enzymes are glyceraldehyde 3-phosphate dehydrogenase in the glycolytic pathway, pyruvate dehydrogenase complex catalyzing the formation of acetyl-CoA from pyruvate, and the isocitrate dehydrogenase, α-ketoglutarate dehydrogenase, and malate dehydrogenase in the Krebs cycle. Additionally, fatty acid oxidation that yields one molecule of NADH per one molecule of acetyl-CoA produced is also shown.
